MNXR101291: reaction in the MetaNetX namespace

Reaction: UDP (MNXM1102128) + Fn4m2masn (MNXM163389) = UDP-N-acetyl-alpha-D-glucosamine (MNXM1104529) + Fn3rm2masn (MNXM163388)
Not balanced or not checked.
Compounds:
- UDP (MNXM1102128; chebi:58223), C9H11N2O12P2, charge -3, SMILES O=C1C=CN([C@@H]2O[C@H](COP(=O)([O-])OP(=O)([O-])[O-])[C@@H](O)[C@H]2O)C(=O)N1
- Fn4m2masn (MNXM163389; biggM:fn4m2masn)
- UDP-N-acetyl-alpha-D-glucosamine (MNXM1104529; chebi:57705), C17H25N3O17P2, charge -2, SMILES CC(=O)N[C@H]1[C@@H](OP(=O)([O-])OP(=O)([O-])OC[C@H]2O[C@@H](N3C=CC(=O)NC3=O)[C@H](O)[C@@H]2O)O[C@H](CO)[C@@H](O)[C@@H]1O
- Fn3rm2masn (MNXM163388; biggM:fn3rm2masn)

The same reaction in each source database:
- BiGG M13N4T3g: H+ + UDP C9H11N2O12P2 + Fn4m2masn[g] = UDP-N-acetyl-D-glucosamine + Fn3rm2masn[g]
